ATP:D-hexose 6-phosphotransferase
KEGG reaction R02848

Equation
ATP + D-Hexose <=> ADP + D-Hexose 6-phosphate

Compounds
* ATP (C00002, C10H16N5O13P3)
* ADP (C00008, C10H15N5O10P2)
* D-Hexose (C00738, C6H12O6)
* D-Hexose 6-phosphate (C02965, C6H13O9P)

Enzymes
* hexokinase (EC 2.7.1.1)

Comment
* Reaction class
* RC00002  C00002_C00008
* RC00017  C00738_C02965

Cross-references
* RHEA: 22743
